A compound

## Properties
* Formula: C15H25NO3
* Exact mass: 267.1834
* Mol weight: 267.36

The compound described above: Metoprolol
KEGG compound C07202

## Comment
* Same as: D02358

## Cross-references
* CAS: 51384-51-1
* PubChem: 9411
* ChEBI: 6904
* NIKKAJI: J31.137E
